Relations of Homo sapiens DSP in Comparative Toxicogenomics Database, through Pathway Commons
This database curates links between chemicals and genes. Its gene-to-gene pairs are inferred by rule, often only because both genes are linked to the same chemical, so the cited papers may not show a direct effect.

DSP has its expression controlled by INS [PMID 28628672]; NOG [PMID 27188386].
DSP has its state changed by ABCB1 [PMID 23896426, 25728017]; ABCG2 [PMID 23896426, 37660740]; ALAD [PMID 16341691, 19515364, 20510440, 23896426, 30025905, 30081045]; ALDH2 [PMID 23896426, 28212632]; BACH1 [PMID 23896426, 36096218]; CA1 [PMID 23720494, 23896426]; EGF [PMID 1502195, 23896426]; ESR1 [PMID 23896426, 31689473]; GCLC [PMID 23896426]; GCLM [PMID 23896426, 25728017]; GSTT1 [PMID 23896426, 25728017]; HECTD4 [PMID 23896426, 28212632]; HSPA1B [PMID 16513158, 23896426]; IFNA1 [PMID 16005709, 23896426]; IFNA13 [PMID 16005709, 23896426]; IFNG [PMID 19306086, 23896426]; IL1A [PMID 1502195, 9278552, 23896426]; IL1B [PMID 1502195, 23896426]; IL6 [PMID 16513158, 20471814, 21333594, 23896426]; LEP [PMID 10965932, 23896426]; MCOLN1 [PMID 20864526, 23896426]; MIR182 [PMID 22045813, 23896426]; MIR183 [PMID 22045813, 23896426]; MIR96 [PMID 22045813, 23896426]; MT1A [PMID 22995156, 23896426].
DSP has its state changed by MT2A [PMID 20303360, 21328412, 22005883, 23896426]; MYL2 [PMID 23896426, 28212632]; NBDY [PMID 23720494, 23896426]; NGB [PMID 19154338, 23896426]; OGA; PPCDC [PMID 23720494, 23896426]; PSEN1 [PMID 21239495, 23896426]; SLC11A2 [PMID 12388109, 19306086, 22562489, 23896426, 25483413, 28904291]; SLC30A1 [PMID 18615482, 23896426]; SLC30A2 [PMID 17065149, 17126599, 17349999, 19494234, 19496757, 23896426]; SLC30A3 [PMID 17349999, 23896426]; SLC30A5 [PMID 17234632, 23896426]; SLC30A8 [PMID 16984975, 23896426]; SLC39A1 [PMID 11301334, 12888280, 14525987, 15322118, 17126599, 23896426 and 1 more]; SLC39A14 [PMID 23896426, 28904291]; SLC39A4 [PMID 12801924, 14709598, 15322118, 17126599, 17202136, 23896426]; SLC39A6 [PMID 12839489, 17126599, 18272141, 23896426]; SLC39A8 [PMID 18390834, 22345571, 23896426, 26102734, 34822840]; SLC47A1 [PMID 23896426, 27871888]; SLC47A2 [PMID 23896426, 27871888]; SLC4A7 [PMID 17687451, 23896426]; STIM1 [PMID 23896426, 24953315]; TNF [PMID 7532385, 16513158, 19306086, 22345571, 23896426]; TRPC1 [PMID 23896426, 24953315]; TRPM7 [PMID 23896426, 30770447, 32080757].
DSP has its state changed by TRPV5 [PMID 23896426, 23968883]; TRPV6 [PMID 21146870, 23896426, 23968883]; VDR [PMID 19515364, 20692022, 23433214, 23896426].
DSP is affected by 2,3,7,8-tetrachlorodibenzodioxine [PMID 21632981, 37788135]; 2,3-dimethoxynaphthalene-1,4-dione [PMID 37788135]; 2-palmitoylglycerol [PMID 37199045]; 3-isobutyl-1-methyl-7H-xanthine [PMID 28628672]; 4,4'-sulfonyldiphenol [PMID 25912373]; 5-aza-2'-deoxycytidine [PMID 21095227]; Arsenic Trioxide [PMID 25419056]; CGP 52608 [PMID 28238834]; Delta(9)-tetrahydrocannabinol [PMID 29691375]; FR900359 [PMID 37730182]; N(alpha)-methyl-L-tryptophan [PMID 31054353]; S-(1,2-dichlorovinyl)-L-cysteine [PMID 35811015]; Zinc deficiency; aflatoxin B1 [PMID 27153756]; all-trans-retinoic acid [PMID 16604517, 21934132]; artenimol; benzo[a]pyrene [PMID 22228805, 22316170, 27195522, 27901495, 31255691, 32717239]; bisphenol A [PMID 31675489, 35598803, 36232920, 37567409]; butanal [PMID 26079696]; butane-2,3-dione [PMID 34031698]; butyric acid [PMID 34581912]; cadmium atom; caffeine [PMID 35688186]; calcitriol [PMID 26485663]; cocaine [PMID 17075605].
DSP is affected by copper(II) sulfate [PMID 19549813]; coumarin [PMID 35688186]; dexamethasone [PMID 28628672]; dibenzo[a,l]pyrene [PMID 31255691]; dicrotophos [PMID 28302478]; dorsomorphin [PMID 27188386]; doxorubicin [PMID 29803840]; enzyme inhibitor [PMID 23301498]; ethanol [PMID 29432896]; indometacin [PMID 28628672]; lasalocid [PMID 37788135]; lead(0); leflunomide [PMID 28988120]; lipopolysaccharide [PMID 35811015]; malathion [PMID 37047231]; mercury dibromide [PMID 26272509, 27188386]; methylmercury chloride [PMID 23103053, 23179753, 27188386]; permethrin [PMID 37047231]; phenylmercury acetate [PMID 26272509, 27188386]; potassium chromate [PMID 22714537]; ribonucleotide; silicon dioxide [PMID 25895662]; sodium arsenite [PMID 12634122, 28589171]; sunitinib [PMID 31533062]; triadimefon [PMID 26705709].
DSP is affected by trichostatin A [PMID 24935251, 26272509, 26705709, 27188386]; urethane [PMID 28818685]; valproic acid [PMID 15901671, 23527032, 24383497, 24935251, 26272509, 26705709 and 2 more].
DSP is in a complex with RORA.